Organism: Homo sapiens
Source: HumanCyc 17.1

Reactions in order:
1. H2O + GTP => 7,8-dihydroneopterin triphosphate + H+ + formate (EC 3.5.4.16)
   enzyme: GTP cyclohydrolase 1, encoded by GCH1
   enzyme: GTP cyclohydrolase, encoded by GCH1; evidence: experimental, PMID 2500984, 8068008. Note: Maximal activity for the recombinant enzyme was measured at 292 nmol/min/mg protein by formation of dihydroneopterin [PMID 8068008]. The enzyme uses GTP as a sole substrate [PMID 2500984]. Four classes of GTP cyclohydrolases are currrently known: GTP cyclohydrolase I converts GTP to 7,8-dihydroneopterin 3'-triphosphate, the first step in the biosynthesis of folate. GTP cyclohydrolase II converts GTP to 2,5-diamino-6-(5-phospho-D-ribosylamino)pyrimidin-4(3H)-one, the first step in the bacterial and eukaryotic pathways for flavin biosynthesis. GTP cyclohydrolase III converts GTP to 2-amino-5-formylamino-6-(5-phospho-D-ribosylamino)pyrimidin-4(3H)-one, the first step in the archaeal pathways for flavin biosynthesis. GTP cyclohydrolase IV converts GTP to 7,8-dihydroneopterin 2',3'-cyclic phosphate, an early intermediate to pterins in archaea. About This Enzyme GTP cyclohydrolase I catalyzes the first and rate-limiting step of tetrahydrobiopterin biosynthesis. The human enzyme has been purified 1,700-fold and 13,000 fold, respectively [PMID 2500984, 2463916]. The purified enzyme had apparent molecular mass of 453 and 440 kDa, respectively, and a subunit size of about 50 kDa, as estimated from SDS/PAGE. Thus, it was assumed to be a homooctamer [PMID 2463916]. It should be noted that the subunit molecular weight predicted from sequence is only about 27 kDa. The G-10204 gene encoding the human enzyme has been cloned and expressed in E. coli [PMID 8068008]. The Recombinant enzyme showed sigmoidal substrate kinetics and maximum activity at 60 °C.
2. 7,8-dihydroneopterin triphosphate => 6-pyruvoyl tetrahydropterin + H+ + PPPi (EC 4.2.3.12)
   enzyme: 6-pyruvoyl tetrahydrobiopterin synthase, encoded by PTS; activated by Mg2+ (allosteric), Zn2+ (allosteric); evidence: experimental, PMID 3536512, 8307017, 8216273. Note: Vmax of the purified recombinant protein was 0.84 μmol/min/mg protein [PMID 8216273]. Activity of the native purified enzyme was 8-fold lower. 6-pyruvoyl tetrahydrobiopterin synthase, which catalyzes the conversion of 7,8-dihydroneopterin 3'-triphosphate to (6R)-6-pyruvoyl-5,6,7,8-tetrahydropterin, was purified approximately 140,000-fold to apparent homogeneity from human liver [PMID 3536512]. In addition, the G-10203 gene encoding the enzyme has been cloned from two cDNA libraries and expressed in E. coli, and the recombinant proteins were purified [PMID 8216273, 8307017]. Cross-linking experiments and analysis by gel electrophoresis of the recombinant enzyme suggest that the native form is a homohexamer of 98 kDa composed of two trimeric subunits [PMID 8307017]. This structure was confirmed when the crystal structure was solved at 2.3 Å [PMID 8137809]. A transition metal binding site formed by three histidine residues in each subunit was shown to bind Zn2+ [PMID 7563095].
   enzyme: 6-pyruvoyl tetrahydrobiopterin synthase, encoded by PTS
3. 6-pyruvoyl tetrahydropterin + H+ + NADPH => 6-lactoyl-5,6,7,8-tetrahydropterin + NADP+ (EC 1.1.1.220)
   no enzyme is linked to this step in the database
4. 6-lactoyl-5,6,7,8-tetrahydropterin + H+ + NADPH => L-erythro-5,6,7,8-tetrahydrobiopterin + NADP+
   enzyme: tetrahydrobiopterin:NADP+ oxidoreductase, encoded by SPR; evidence: experimental, PMID 8304110. Note: sepiapterin reductase catalyzes several reactions involved in the biosynthesis of 5,6,7,8-tetrahydrobiopterin. It catalyzes the third step in the de novo biosynthetic pathway of tetrahydrobiopterin by a two step reduction of (6R)-6-pyruvoyl-5,6,7,8-tetrahydropterin to 5,6,7,8-tetrahydrobiopterin. It also catalyzes the reduction of 6-lactoyl-5,6,7,8-tetrahydropterin to the same product in a single step, and the reduction of sepiapterin to a 7,8-dihydrobiopterin. A full-length cDNA clone for the G-10205 gene was isolated from a human liver cDNA library [PMID 1883349]. The human enzyme was purified and characterized from human placenta [PMID 8304110]. The protein was found to be a dimer of 28 kDa subunits, similar to the rat enzyme. The activity of the pure enzyme was estimated to be about 1 μmol/min/mg. The mouse enzyme has been purified and its structure solved at 1.25 Å [PMID 9405351].
   enzyme: Sepiapterin reductase, encoded by SPR
   enzyme: SIMILAR TO SEPIAPTERIN REDUCTASE, gene not recorded

Genes (3): GCH1, PTS, SPR

Pathway name: tetrahydrobiopterin biosynthesis II

Identifier: PWY-5664
Evidence: computational, experimental
References: PMID 2656673

Summary:
General Background 5,6,7,8-tetrahydrobiopterin is a cofactor of several enzymes, including the aromatic amino acid hydroxylases tryptophan 5-hydroxylase 1, tyrosine hydroxylase, and phenylalanine 4-monooxygenase (which are essential for the formation of the neurotransmitters dopamine, (R)-noradrenaline, (R)-adrenaline and serotonin - see catecholamine biosynthesis), all three nitric-oxide synthases (NOS) eNOS, nNOS, and iNOS (see citrulline-nitric oxide cycle), and the enzyme glyceryl-ether monooxygenase. In addition, 5,6,7,8-tetrahydrobiopterin has been proposed to be involved in promotion of neurotransmitter release in the brain [PMID 1680529] and regulation of human melanogenesis [PMID 8128228]. Deffciency causes severe neurological disorders characterized by hyperphenylalaninaemia and monoamine neurotransmitter deffciency, and is also implicated in Parkinson's disease, Alzheimer's disease and depression ([PMID 11592814, 10727395]. 5,6,7,8-tetrahydrobiopterin is present in probably every cell or tissue [PMID 10727395]. About This Pathway While most of the 5,6,7,8-tetrahydrobiopterin in mammalian cells is probably formed as described in the pathway tetrahydrobiopterin biosynthesis I, a study performed with rat brains has shown that when the activity of the enzyme sepiapterin reductase is limiting, a second pathway can lead to 5,6,7,8-tetrahydrobiopterin production [PMID 2656673]. In this route, (6R)-6-pyruvoyl-5,6,7,8-tetrahydropterin is converted by the enzyme MONOMER-13405 to 6-lactoyl-5,6,7,8-tetrahydropterin, which is then converted to 5,6,7,8-tetrahydrobiopterin by sepiapterin reductase.
